(3R)-hydroxyhexadecanedioyl-CoA (cpd40799) in ModelSEED biochemistry

formula C37H59N7O20P3S, charge -5; SMILES CC(C)(COP(=O)([O-])OP(=O)([O-])OC[C@H]1O[C@@H](n2cnc3c(N)ncnc32)[C@H](O)[C@@H]1OP(=O)([O-])[O-])[C@@H](O)C(=O)NCCC(=O)NCCSC(=O)C[C@H](O)CCCCCCCCCCCCC(=O)[O-]; InChIKey QNUDSTASHBDCFR-BCGNJVCZSA-I

Synonyms: (3R)-OH-C16:0-DCA-CoA(5-); (3R)-hydroxyhexadecanedioyl-coenzyme A(5-); 3'-phosphonatoadenosine 5'-{3-[(3R)-4-({3-[(2-{[(3R)-15-carboxylato-3-hydroxypentadecananoyl]sulfanyl}ethyl)amino]-3-oxopropyl}amino)-3-hydroxy-2,2-dimethyl-4-oxobutyl] diphosphate}; R-3-hydroxyhexadecanedioyl-CoA(5-)

ChEBI 77079

Formed in:
- H2O + (2E)-hexadecenedioyl-CoA <=> (3R)-hydroxyhexadecanedioyl-CoA (rxn51133)
Consumed in:
- NAD + (3R)-hydroxyhexadecanedioyl-CoA <=> NADH + H+ + 3-oxohexadecanedioyl-CoA (rxn51135)